Caption: Schematic view of central carbon metabolism of Aspergillus niger. The compounds with green backgrounds are sugars commonly found in plant biomass in varying amounts. The pathways are indicated by a blue background. The enzymes encoded by the genes that are deleted in this study are highlighted in red font and the metabolic step that is blocked is indicate by a red cross. GlkA: glucokinase; HxkA: hexokinase; GaaC: 2-keto-3-deoxy-L-galactonate aldolase; XkiA: xylulokinase; LrdA: L-rhamnonate dehydratase; LadB: D-galactitol dehydrogenase; GalE: galactokinase
Paper: Metabolic engineering reveals the relative importance of different sugar catabolic pathways during consumption of plant biomass by Aspergillus niger. Tania Chroumpi, et al. Curr Res Microb Sci. 2025;9(NA). PMC12744346, F1
Pathway figure: Schematic view of central carbon metabolism of Aspergillus niger
